Myo-inositol biosynthesis in Bos taurus (Bovine)

Class: Polyol metabolism

Sub-pathway: myo-inositol from D-glucose 6-phosphate
Step 1 of 2: Inositol-3-phosphate synthase 1, gene ISYNA1, UniProt Q2NL29, EC 5.5.1.4
  D-glucose 6-phosphate = 1D-myo-inositol 3-phosphate [RHEA:10716] PMID:885873
  Cofactors: NAD(+)
  Location: Cytoplasm
  Function: Key enzyme in myo-inositol biosynthesis pathway that catalyzes the conversion of glucose 6-phosphate to 1-myo-inositol 1-phosphate in a NAD-dependent manner (PubMed:885873). Rate-limiting enzyme in the synthesis of all inositol-containing compounds (By similarity).
Step 2 of 2: Inositol monophosphatase 1, gene IMPA1, UniProt P20456, EC 3.1.3.25, 3.1.3.94
  a myo-inositol phosphate + H2O => myo-inositol + phosphate [RHEA:24056] PMID:9462881
  1D-myo-inositol 1-phosphate + H2O => myo-inositol + phosphate [RHEA:27670]
  1D-myo-inositol 2-phosphate + H2O => myo-inositol + phosphate [RHEA:44152]
  1D-myo-inositol 3-phosphate + H2O => myo-inositol + phosphate [RHEA:30739]
  1D-myo-inositol 4-phosphate + H2O => myo-inositol + phosphate [RHEA:30735]
  1D-myo-inositol 5-phosphate + H2O => myo-inositol + phosphate [RHEA:44156]
  1D-myo-inositol 6-phosphate + H2O => myo-inositol + phosphate [RHEA:44160]
  scyllo-inositol 1-phosphate + H2O => scyllo-inositol + phosphate [RHEA:82131]
  alpha-D-galactose 1-phosphate + H2O => D-galactose + phosphate [RHEA:29315] PMID:9462881
  alpha-D-glucose 1-phosphate + H2O => D-glucose + phosphate [RHEA:19933]
  D-glucose 6-phosphate + H2O => D-glucose + phosphate [RHEA:16689]
  beta-D-fructose 1-phosphate + H2O => D-fructose + phosphate [RHEA:35603]
  glycerol 2-phosphate + H2O => glycerol + phosphate [RHEA:13105]
  adenosine 2'-phosphate + H2O => adenosine + phosphate [RHEA:37343]
  Cofactors: Mg(2+)
  Regulation: Activity with myo-inositol monophosphate and D-galactose 1-phosphate is inhibited by Li(+), Ca(2+) and Mn(2+), but also by Mg(2+) at concentrations above 3 mM.
  Location: Cytoplasm
